uPA-uPAR complex
Organism: Homo sapiens
Complex Portal accession: CPX-487
Also called: ATF-urokinase receptor complex; U-PA - U-PAR complex; PLAU-UPAR complex; ATF-uPAR complex
Assembly: Heterodimer

Regulates the activity of the plasminogen activation system, an extracellular proteolytic cascade. uPAR (PLAUR) localizes uPA (PLAU) and its zymogen form, pro-uPA, to the cell surface. Activated uPA cleaves the zymogen plasminogen (P00747), generating the protease plasmin. Plasmin cleaves a range of extra-cellular matrix components, is essential for fibrinolysis, the degradation and clearance of fibrin blood clots, and activates matrix metalloproteases, affecting a number of physiological and disease processes including tumor growth and metastasis, angiogenesis and inflammation. May also mediate the proteolysis-independent signal transduction activation effects of uPA. uPAR is subject to negative-feedback regulation by uPA which cleaves it into an inactive form.

Properties: uPA binding to uPAR is mediated by a 25-residue beta-turn growth factor-like (EGF) domain that is ensconced in a large hydrophobic cavity lined with several residues that contribute more than an order of magnitude to the binding. As a result, the uPAR-uPA interaction is a tight, approximately 1 nM and long-lived complex that occurs over a large protein-protein interface of more than 1,000 A^2.

Gene Ontology: external side of plasma membrane (GO:0009897); regulation of plasminogen activation (GO:0010755); serine-type endopeptidase activity (GO:0004252); regulation of fibrinolysis (GO:0051917); serine-type endopeptidase complex (GO:1905370); urokinase plasminogen activator signaling pathway (GO:0038195)

Components:
1. PLAU (Urokinase-type plasminogen activator, UniProt P00749), 1 copy
2. PLAUR (Urokinase plasminogen activator surface receptor, UniProt Q03405), 1 copy

Disease: Cancer [MONDO:0004992]: uPA mediates many activities through uPAR e.g. cell signaling leading to differentiation and proliferation. Expression of both uPA and uPAR appears to be correlated with tumor malignancy.
EC: 3.4.21.73
Reactome: R-HSA-158926, R-HSA-158969
PDB structures: 3u73, 2fd6, 2i9b
Evidence: physical interaction evidence used in manual assertion (ECO:0000353)
References: PMID 16979660, PMID 20133942, PMID 25671694, PMID 22285761, PMID 1689240, PMID 16456079, PMID 3920216